YDL124W (SGD:S000002282)
Organism: Saccharomyces cerevisiae S288C
Type: Gene Ontology causal activity model

Annotated activities:
- YDL124W has alcohol dehydrogenase (NADP+) activity [PMID 17140678]
- YDL124W has aldose reductase (NADPH) activity [PMID 11306085]
- YDL124W has alpha-keto amide reductase activity [PMID 15564669]
- YDL124W has alpha-ketoester reductase (NADP+) activity [PMID 15564669]
- YDL124W acts in ketone metabolic process [PMID 17140678]
- YDL124W acts in cellular response to oxidative stress [PMID 17919749]
Other statements:
- YDL124W (located in cytoplasm) [PMID 14562095]
- YDL124W (located in nucleus) [PMID 14562095]
- YDL124W (located in plasma membrane) [PMID 16622836]